MNXR179426: RXN-2009

Reaction: 2-hydroxybenzoyl-CoA = CoA + salicylate
Not balanced or not checked.
Compounds:
- 2-hydroxybenzoyl-CoA (MNXM1364304; chebi:67148), C28H36N7O18P3S, charge -4, SMILES CC(C)(COP(=O)([O-])OP(=O)([O-])OC[C@H]1O[C@@H](N2C=NC3=C2N=CN=C3N)[C@H](O)[C@@H]1OP(=O)([O-])[O-])[C@@H](O)C(=O)NCCC(=O)NCCSC(=O)C1=C(O)C=CC=C1
- CoA (MNXM727276; chebi:57287), C21H32N7O16P3S, charge -4, SMILES CC(C)(COP(=O)([O-])OP(=O)([O-])OC[C@H]1O[C@@H](N2C=NC3=C2N=CN=C3N)[C@H](O)[C@@H]1OP(=O)([O-])[O-])[C@@H](O)C(=O)NCCC(=O)NCCS
- salicylate (MNXM730078; chebi:30762), C7H5O3, charge -1, SMILES O=C([O-])C1=C(O)C=CC=C1

The same reaction in each source database:
- ModelSEED rxn30803 (RXN-2009; reac_688): 2-hydroxybenzoyl-CoA = CoA + SALC
